# (Gal)2 (Glc)1 (GlcNAc)3 (Man)3
KEGG glycan G04756

Properties:
* Mass: 1600.5
* Composition: (Gal)2 (Glc)1 (GlcNAc)3 (Man)3

Cross-references:
* CCSD
* GlyTouCan: G09603GS
* JCGGDB: JCGG-STR011175
